Pathway figure: HPS1 and ITK function in melanocyte and T-Cell
Paper: Di-Genic Inheritance in Genodermatoses: Insights from Two Consanguineous Cases in a Reference Lebanese Center within the Middle East and North Africa (MENA) Region. Ayat Kadhi, et al. Dermatol Pract Concept. 2025 Jan;15(1). PMC11928134, F7
Text mining of the figure suggests these Homo sapiens genes: HPS1, ITK, IL2, IL6, TNF

Caption: HPS1 and ITK function in melanocyte and T-Cell. HPS1 acts on LROS such as melanosomes and lysosomes in a melanocyte while ITK plays a role in TCR signaling pathway in T-cell
